Pathway: AMP biosynthesis via de novo pathway
Organism: Aspergillus fumigatus (strain CBS 144.89 / FGSC A1163 / CEA10) (Neosartorya fumigata)

Class: Purine metabolism

Sub-pathway: AMP from IMP
Step 1 of 2: Adenylosuccinate synthetase, gene AFUB_015000, UniProt B0XNF8, EC 6.3.4.4
  IMP + L-aspartate + GTP = N(6)-(1,2-dicarboxyethyl)-AMP + GDP + phosphate + 2 H(+) [RHEA:15753]
  Cofactors: Mg(2+)
  Location: Cytoplasm
  Function: Plays an important role in the de novo pathway and in the salvage pathway of purine nucleotide biosynthesis. Catalyzes the first committed step in the biosynthesis of AMP from IMP (By similarity).
  Evidence for the pathway: by sequence model
